Protein lipoylation via endogenous pathway in Leptospira interrogans serogroup Icterohaemorrhagiae serovar Lai (strain 56601)

Class: Protein modification

Sub-pathway: protein N(6)-(lipoyl)lysine from octanoyl-[acyl-carrier-protein]
Step 1 of 2: Octanoyltransferase, gene lipB (LA_1731), UniProt Q8F5F1, EC 2.3.1.181
  octanoyl-[ACP] + L-lysyl-[protein] = N(6)-octanoyl-L-lysyl-[protein] + holo-[ACP] + H(+) [RHEA:17665]
  Location: Cytoplasm
  Function: Catalyzes the transfer of endogenously produced octanoic acid from octanoyl-acyl-carrier-protein onto the lipoyl domains of lipoate-dependent enzymes. Lipoyl-ACP can also act as a substrate although octanoyl-ACP is likely to be the physiological substrate.
  Evidence for the pathway: by sequence model
Step 2 of 2: Lipoyl synthase, gene lipA (LA_2292), UniProt Q8F3V7, EC 2.8.1.8
  [[Fe-S] cluster scaffold protein carrying a second [4Fe-4S](2+) cluster] + N(6)-octanoyl-L-lysyl-[protein] + 2 oxidized [2Fe-2S]-[ferredoxin] + 2 S-adenosyl-L-methionine + 4 H(+) = [[Fe-S] cluster scaffold protein] + N(6)-[(R)-dihydrolipoyl]-L-lysyl-[protein] + 4 Fe(3+) + 2 hydrogen sulfide + 2 5'-deoxyadenosine + 2 L-methionine + 2 reduced [2Fe-2S]-[ferredoxin] [RHEA:16585]
  Cofactors: [4Fe-4S] cluster
  Location: Cytoplasm
  Evidence for the pathway: by sequence model
